Pathway: L-arginine biosynthesis
Organism: Staphylococcus aureus (strain Mu3 / ATCC 700698)

Class: Amino-acid biosynthesis

Regulator: Arginine repressor, gene argR (SAHV_1508), UniProt A7X2P6
  Location: Cytoplasm
  Function: Regulates arginine biosynthesis genes.

Sub-pathway: N(2)-acetyl-L-ornithine from L-glutamate
Step 2 of 4: Acetylglutamate kinase, gene argB (SAHV_0181), UniProt A7WXH2, EC 2.7.2.8
  N-acetyl-L-glutamate + ATP = N-acetyl-L-glutamyl 5-phosphate + ADP [RHEA:14629]
  Location: Cytoplasm
  Evidence for the pathway: by sequence model
Step 3 of 4: N-acetyl-gamma-glutamyl-phosphate reductase, gene argC (SAHV_0183), UniProt A7WXH5, EC 1.2.1.38
  N-acetyl-L-glutamate 5-semialdehyde + phosphate + NADP(+) = N-acetyl-L-glutamyl 5-phosphate + NADPH + H(+) [RHEA:21588]
  Location: Cytoplasm
  Function: Catalyzes the NADPH-dependent reduction of N-acetyl-5-glutamyl phosphate to yield N-acetyl-L-glutamate 5-semialdehyde.
  Evidence for the pathway: by sequence model

Sub-pathway: carbamoyl phosphate from bicarbonate
Step 1 of 1: Carbamoyl phosphate synthase large chain, gene carB (SAHV_1193), UniProt A7X1F4, EC 6.3.4.16, 6.3.5.5
  hydrogencarbonate + L-glutamine + 2 ATP + H2O = carbamoyl phosphate + L-glutamate + 2 ADP + phosphate + 2 H(+) [RHEA:18633]
  hydrogencarbonate + NH4(+) + 2 ATP = carbamoyl phosphate + 2 ADP + phosphate + 2 H(+) [RHEA:18029]
  Cofactors: Mg(2+), Mn(2+)
  Function: Large subunit of the glutamine-dependent carbamoyl phosphate synthetase (CPSase). CPSase catalyzes the formation of carbamoyl phosphate from the ammonia moiety of glutamine, carbonate, and phosphate donated by ATP, constituting the first step of 2 biosynthetic pathways, one leading to arginine and/or urea and the other to pyrimidine nucleotides. The large subunit (synthetase) binds the substrates ammonia (free or transferred from glutamine from the small subunit), hydrogencarbonate and ATP and carries out an ATP-coupled ligase reaction, activating hydrogencarbonate by forming carboxy phosphate which reacts with ammonia to form carbamoyl phosphate.
  Evidence for the pathway: by sequence model

Sub-pathway: L-arginine from L-ornithine and carbamoyl phosphate
Step 2 of 3: Argininosuccinate synthase, gene argG (SAHV_0956), UniProt A7X0H5, EC 6.3.4.5
  L-citrulline + L-aspartate + ATP = 2-(N(omega)-L-arginino)succinate + AMP + diphosphate + H(+) [RHEA:10932]
  Location: Cytoplasm
  Evidence for the pathway: by sequence model
Step 3 of 3: Argininosuccinate lyase, gene argH (SAHV_0955), UniProt A7X0H4, EC 4.3.2.1
  2-(N(omega)-L-arginino)succinate = fumarate + L-arginine [RHEA:24020]
  Location: Cytoplasm
  Evidence for the pathway: by sequence model
